# hsa-miR-6837-5p

Organism: Homo sapiens
Source: miRTarBase
Content: experimentally tested microRNA to target interactions; genes are those of the organism named

Weak evidence from HITS-CLIP, PMID 19536157 (16):
ACOT2 C6orf89 CDCA4 FAM163A FSCN1 HRNR INF2 ITPA LCE1A MRGPRF NSG1 SAMD4A SIT1 SNRPD1 TMEM151B VPS18

Weak evidence from HITS-CLIP, PMID 23313552 (2):
AAR2, CTNNBIP1

Weak evidence from HITS-CLIP, PMID 23824327 (20):
- CCDC85C (coiled-coil domain containing 85C)
- SSTR3 (somatostatin receptor 3)
- TTYH3 (tweety family member 3)
- GRK4 (G protein-coupled receptor kinase 4)
- ZNF417 (zinc finger protein 417)
- OXSR1 (oxidative stress responsive kinase 1)
- KLHL3 (kelch like family member 3)
- SPNS2 (SPNS lysolipid transporter 2, sphingosine-1-phosphate)
- WIPF3 (WAS/WASL interacting protein family member 3)
- SRCIN1 (SRC kinase signaling inhibitor 1)
- FMC1-LUC7L2 (FMC1-LUC7L2 readthrough)
- MAPKBP1 (mitogen-activated protein kinase binding protein 1)
- QRSL1 (glutaminyl-tRNA amidotransferase subunit QRSL1)
- RSKR (ribosomal protein S6 kinase related)
- SLC35E4 (solute carrier family 35 member E4)
- TMEM178B (transmembrane protein 178B)
- PCDHA6 (protocadherin alpha 6)
- ZDHHC5 (zDHHC palmitoyltransferase 5)
- LUC7L2 (LUC7 like 2, pre-mRNA splicing factor)
- TNFRSF13C (TNF receptor superfamily member 13C)

Weak evidence from HITS-CLIP, PMID 27418678 (1):
- EHD2 (EH domain containing 2)

Weak evidence from PAR-CLIP, PMID 20371350 (4):
- BTN2A2 (butyrophilin subfamily 2 member A2)
- HES6 (hes family bHLH transcription factor 6)
- EFEMP2 (EGF-like fibulin extracellular matrix protein 2)
- SAMD4B (sterile alpha motif domain containing 4B)

Weak evidence from PAR-CLIP, PMID 21572407 (3):
BAZ2A, ORC4, RAB34

Weak evidence from PAR-CLIP, PMID 22012620 (6):
- FRK (fyn related Src family tyrosine kinase)
- NONO (non-POU domain containing octamer binding)
- MARCHF4 (membrane associated ring-CH-type finger 4)
- FGD6 (FYVE, RhoGEF and PH domain containing 6)
- SFT2D2 (SFT2 domain containing 2)
- ARHGAP1 (Rho GTPase activating protein 1)

Weak evidence from PAR-CLIP, PMID 22291592 (2):
- TNFAIP2 (TNF alpha induced protein 2)
- BAIAP3 (BAI1 associated protein 3)

Weak evidence from PAR-CLIP, PMID 23446348 (2):
E2F1, RPL18

Weak evidence from PAR-CLIP, PMID 23592263 (24):
ATG7, CCL11, CTDNEP1, DCAF7, DNLZ, EXT2, GJB1, KHSRP, KLF13, LPAR2, LRP10, LSP1, NCS1, NLGN2, PNPLA6, PNRC1, SCD, SND1, SRSF1, STAT3, TAGLN2, WDR81, WNT7B, ZNF8

Weak evidence from PAR-CLIP, PMID 24398324 (4):
BTG2 GIGYF1 VAV3 ZFP36L1

Weak evidence from PAR-CLIP, PMID 26701625 (31):
- BCL2L1 (BCL2 like 1)
- BRD2 (bromodomain containing 2)
- CAPS (calcyphosine)
- CASTOR2 (cytosolic arginine sensor for mTORC1 subunit 2)
- CDR2L (cerebellar degeneration related protein 2 like)
- CELF1 (CUGBP Elav-like family member 1)
- CNOT12 (CCR4-NOT transcription complex subunit 12)
- COLGALT1 (collagen beta(1-O)galactosyltransferase 1)
- FZR1 (fizzy and cell division cycle 20 related 1)
- G6PD (glucose-6-phosphate dehydrogenase)
- ISY1-RAB43 (ISY1-RAB43 readthrough)
- KLHL21 (kelch like family member 21)
- LGALS3BP (galectin 3 binding protein)
- MAFG (MAF bZIP transcription factor G)
- MAZ (MYC associated zinc finger protein)
- NRBP1 (nuclear receptor binding protein 1)
- PTGES2 (prostaglandin E synthase 2)
- RAB43 (RAB43, member RAS oncogene family)
- RANGAP1 (Ran GTPase activating protein 1)
- RNH1 (ribonuclease/angiogenin inhibitor 1)
- RPL13A (ribosomal protein L13a)
- SBK1 (SH3 domain binding kinase 1)
- SBNO1 (strawberry notch homolog 1)
- SEC22C (SEC22 homolog C, vesicle trafficking protein)
- SETD1B (SET domain containing 1B, histone lysine methyltransferase)
- SLC25A22 (solute carrier family 25 member 22)
- SOWAHC (sosondowah ankyrin repeat domain family member C)
- SURF4 (surfeit 4)
- TMX2 (thioredoxin related transmembrane protein 2)
- TRAPPC10 (trafficking protein particle complex subunit 10)
- WDR45B (WD repeat domain 45B)

Weak evidence from PAR-CLIP, PMID 27292025 (9):
- ABCG4 (ATP binding cassette subfamily G member 4)
- RPL41 (ribosomal protein L41)
- COX8A (cytochrome c oxidase subunit 8A)
- TAPBP (TAP binding protein)
- NFIX (nuclear factor I X)
- POTEG (POTE ankyrin domain family member G)
- POTEM (POTE ankyrin domain family member M)
- EIF5AL1 (eukaryotic translation initiation factor 5A like 1)
- RHOF (ras homolog family member F, filopodia associated)
